MNXR143191: Lysophospholipase L (acyl-glycerophosphoethanolamine)

Reaction: 36 hexadecanoate (MNXM108) + 7 (9Z)-hexadecenoate (MNXM1107900) + 100 glycerophosphatidylethanolamine (MNXM1364224) + 50 (9Z)-octadecenoate (MNXM1364393) + 5 (9E)-tetradecenoic acid (MNXM1364443) + 2 tetradecanoate (MNXM314) = 2 Acyl-glycerophosphoethanolamine (E.coli) (MNXM4432) + 100 H2O (WATER)
Not balanced or not checked.
Compounds:
- hexadecanoate (MNXM108; chebi:7896), C16H31O2, charge -1, SMILES CCCCCCCCCCCCCCCC(=O)[O-]
- (9Z)-hexadecenoate (MNXM1107900; chebi:32372), C16H29O2, charge -1, SMILES CCCCCC/C=C\CCCCCCCC(=O)[O-]
- glycerophosphatidylethanolamine (MNXM1364224; chebi:52330), C5H14NO6P, charge 0, SMILES NCCOP(=O)(O)OCC(O)CO
- (9Z)-octadecenoate (MNXM1364393; chebi:30823), C18H33O2, charge -1, SMILES CCCCCCCC/C=C\CCCCCCCC(=O)[O-]
- (9E)-tetradecenoic acid (MNXM1364443; chebi:131381), C14H26O2, charge 0, SMILES CCCC/C=C/CCCCCCCC(=O)O
- tetradecanoate (MNXM314; chebi:30807), C14H27O2, charge -1, SMILES CCCCCCCCCCCCCC(=O)[O-]
- Acyl-glycerophosphoethanolamine (E.coli) (MNXM4432; biggM:agpe_EC)
- H2O (WATER; mnx:WATER), H2O, charge 0, SMILES [H]O[H]

The same reaction in each source database:
- BiGG LPLIPA2 (Lysophospholipase L (acyl-glycerophosphoethanolamine)): Sn-Glycero-3-phosphoethanolamine + H+ + 0.36 Hexadecanoate (n-C16:0) + 0.07 Hexadecenoate (n-C16:1) + 0.5 Octadecenoate (n-C18:1) + 0.02 Tetradecanoate (n-C14:0) + 0.05 Tetradecenoate (n-C14:1) = H2O H2O + 0.02 Acyl-glycerophosphoethanolamine  (E.coli)
